bisphenol F (part 9 of 14)
Homo sapiens, Comparative Toxicogenomics Database, MeSH C000611646

- [INS protein co-treated with Dexamethasone co-treated with 1-Methyl-3-isobutylxanthine co-treated with Indomethacin co-treated with bisphenol F] results in decreased expression of WASH5P mRNA (PMID 28628672)
- [INS protein co-treated with Dexamethasone co-treated with 1-Methyl-3-isobutylxanthine co-treated with Indomethacin co-treated with bisphenol F] results in decreased expression of WDFY3 mRNA (PMID 28628672)
- [INS protein co-treated with Dexamethasone co-treated with 1-Methyl-3-isobutylxanthine co-treated with Indomethacin co-treated with bisphenol F] results in decreased expression of WDHD1 mRNA (PMID 28628672)
- [INS protein co-treated with Dexamethasone co-treated with 1-Methyl-3-isobutylxanthine co-treated with Indomethacin co-treated with bisphenol F] results in decreased expression of WDR26 mRNA (PMID 28628672)
- [INS protein co-treated with Dexamethasone co-treated with 1-Methyl-3-isobutylxanthine co-treated with Indomethacin co-treated with bisphenol F] results in decreased expression of WDR46 mRNA (PMID 28628672)
- [INS protein co-treated with Dexamethasone co-treated with 1-Methyl-3-isobutylxanthine co-treated with Indomethacin co-treated with bisphenol F] results in decreased expression of WDR4 mRNA (PMID 28628672)
- [INS protein co-treated with Dexamethasone co-treated with 1-Methyl-3-isobutylxanthine co-treated with Indomethacin co-treated with bisphenol F] results in decreased expression of WDR59 mRNA (PMID 28628672)
- [INS protein co-treated with Dexamethasone co-treated with 1-Methyl-3-isobutylxanthine co-treated with Indomethacin co-treated with bisphenol F] results in decreased expression of WDR90 mRNA (PMID 28628672)
- [INS protein co-treated with Dexamethasone co-treated with 1-Methyl-3-isobutylxanthine co-treated with Indomethacin co-treated with bisphenol F] results in decreased expression of WNK1 mRNA (PMID 28628672)
- [INS protein co-treated with Dexamethasone co-treated with 1-Methyl-3-isobutylxanthine co-treated with Indomethacin co-treated with bisphenol F] results in decreased expression of WNT5B mRNA (PMID 28628672)
- [INS protein co-treated with Dexamethasone co-treated with 1-Methyl-3-isobutylxanthine co-treated with Indomethacin co-treated with bisphenol F] results in decreased expression of WRN mRNA (PMID 28628672)
- [INS protein co-treated with Dexamethasone co-treated with 1-Methyl-3-isobutylxanthine co-treated with Indomethacin co-treated with bisphenol F] results in decreased expression of WWC3 mRNA (PMID 28628672)
- [INS protein co-treated with Dexamethasone co-treated with 1-Methyl-3-isobutylxanthine co-treated with Indomethacin co-treated with bisphenol F] results in decreased expression of XPNPEP1 mRNA (PMID 28628672)
- [INS protein co-treated with Dexamethasone co-treated with 1-Methyl-3-isobutylxanthine co-treated with Indomethacin co-treated with bisphenol F] results in decreased expression of XPO6 mRNA (PMID 28628672)
- [INS protein co-treated with Dexamethasone co-treated with 1-Methyl-3-isobutylxanthine co-treated with Indomethacin co-treated with bisphenol F] results in decreased expression of XPOT mRNA (PMID 28628672)
- [INS protein co-treated with Dexamethasone co-treated with 1-Methyl-3-isobutylxanthine co-treated with Indomethacin co-treated with bisphenol F] results in decreased expression of XRN2 mRNA (PMID 28628672)
- [INS protein co-treated with Dexamethasone co-treated with 1-Methyl-3-isobutylxanthine co-treated with Indomethacin co-treated with bisphenol F] results in decreased expression of YARS1 mRNA (PMID 28628672)
- [INS protein co-treated with Dexamethasone co-treated with 1-Methyl-3-isobutylxanthine co-treated with Indomethacin co-treated with bisphenol F] results in decreased expression of YBX1 mRNA (PMID 28628672)
- [INS protein co-treated with Dexamethasone co-treated with 1-Methyl-3-isobutylxanthine co-treated with Indomethacin co-treated with bisphenol F] results in decreased expression of ZBTB20 mRNA (PMID 28628672)
- [INS protein co-treated with Dexamethasone co-treated with 1-Methyl-3-isobutylxanthine co-treated with Indomethacin co-treated with bisphenol F] results in decreased expression of ZCCHC17 mRNA (PMID 28628672)
- [INS protein co-treated with Dexamethasone co-treated with 1-Methyl-3-isobutylxanthine co-treated with Indomethacin co-treated with bisphenol F] results in decreased expression of ZFC3H1 mRNA (PMID 28628672)
- [INS protein co-treated with Dexamethasone co-treated with 1-Methyl-3-isobutylxanthine co-treated with Indomethacin co-treated with bisphenol F] results in decreased expression of ZFHX4 mRNA (PMID 28628672)
- [INS protein co-treated with Dexamethasone co-treated with 1-Methyl-3-isobutylxanthine co-treated with Indomethacin co-treated with bisphenol F] results in decreased expression of ZFP91 mRNA (PMID 28628672)
- [INS protein co-treated with Dexamethasone co-treated with 1-Methyl-3-isobutylxanthine co-treated with Indomethacin co-treated with bisphenol F] results in decreased expression of ZMIZ1 mRNA (PMID 28628672)
- [INS protein co-treated with Dexamethasone co-treated with 1-Methyl-3-isobutylxanthine co-treated with Indomethacin co-treated with bisphenol F] results in decreased expression of ZMYM3 mRNA (PMID 28628672)
- [INS protein co-treated with Dexamethasone co-treated with 1-Methyl-3-isobutylxanthine co-treated with Indomethacin co-treated with bisphenol F] results in decreased expression of ZNF225 mRNA (PMID 28628672)
- [INS protein co-treated with Dexamethasone co-treated with 1-Methyl-3-isobutylxanthine co-treated with Indomethacin co-treated with bisphenol F] results in decreased expression of ZNF23 mRNA (PMID 28628672)
- [INS protein co-treated with Dexamethasone co-treated with 1-Methyl-3-isobutylxanthine co-treated with Indomethacin co-treated with bisphenol F] results in decreased expression of ZNF263 mRNA (PMID 28628672)
- [INS protein co-treated with Dexamethasone co-treated with 1-Methyl-3-isobutylxanthine co-treated with Indomethacin co-treated with bisphenol F] results in decreased expression of ZNF266 mRNA (PMID 28628672)
- [INS protein co-treated with Dexamethasone co-treated with 1-Methyl-3-isobutylxanthine co-treated with Indomethacin co-treated with bisphenol F] results in decreased expression of ZNF281 mRNA (PMID 28628672)
- [INS protein co-treated with Dexamethasone co-treated with 1-Methyl-3-isobutylxanthine co-treated with Indomethacin co-treated with bisphenol F] results in decreased expression of ZNF384 mRNA (PMID 28628672)
- [INS protein co-treated with Dexamethasone co-treated with 1-Methyl-3-isobutylxanthine co-treated with Indomethacin co-treated with bisphenol F] results in decreased expression of ZNF544 mRNA (PMID 28628672)
- [INS protein co-treated with Dexamethasone co-treated with 1-Methyl-3-isobutylxanthine co-treated with Indomethacin co-treated with bisphenol F] results in decreased expression of ZNF559 mRNA (PMID 28628672)
- [INS protein co-treated with Dexamethasone co-treated with 1-Methyl-3-isobutylxanthine co-treated with Indomethacin co-treated with bisphenol F] results in decreased expression of ZNF587 mRNA (PMID 28628672)
- [INS protein co-treated with Dexamethasone co-treated with 1-Methyl-3-isobutylxanthine co-treated with Indomethacin co-treated with bisphenol F] results in decreased expression of ZNF600 mRNA (PMID 28628672)
- [INS protein co-treated with Dexamethasone co-treated with 1-Methyl-3-isobutylxanthine co-treated with Indomethacin co-treated with bisphenol F] results in decreased expression of ZNF652 mRNA (PMID 28628672)
- [INS protein co-treated with Dexamethasone co-treated with 1-Methyl-3-isobutylxanthine co-treated with Indomethacin co-treated with bisphenol F] results in decreased expression of ZNF682 mRNA (PMID 28628672)
- [INS protein co-treated with Dexamethasone co-treated with 1-Methyl-3-isobutylxanthine co-treated with Indomethacin co-treated with bisphenol F] results in decreased expression of ZNF692 mRNA (PMID 28628672)
- [INS protein co-treated with Dexamethasone co-treated with 1-Methyl-3-isobutylxanthine co-treated with Indomethacin co-treated with bisphenol F] results in decreased expression of ZNF738 mRNA (PMID 28628672)
- [INS protein co-treated with Dexamethasone co-treated with 1-Methyl-3-isobutylxanthine co-treated with Indomethacin co-treated with bisphenol F] results in decreased expression of ZNF767P mRNA (PMID 28628672)
- [INS protein co-treated with Dexamethasone co-treated with 1-Methyl-3-isobutylxanthine co-treated with Indomethacin co-treated with bisphenol F] results in decreased expression of ZNF85 mRNA (PMID 28628672)
- [INS protein co-treated with Dexamethasone co-treated with 1-Methyl-3-isobutylxanthine co-treated with Indomethacin co-treated with bisphenol F] results in decreased expression of ZNF875 mRNA (PMID 28628672)
- [INS protein co-treated with Dexamethasone co-treated with 1-Methyl-3-isobutylxanthine co-treated with Indomethacin co-treated with bisphenol F] results in decreased expression of ZNRF1 mRNA (PMID 28628672)
- [INS protein co-treated with Dexamethasone co-treated with 1-Methyl-3-isobutylxanthine co-treated with Indomethacin co-treated with bisphenol F] results in decreased expression of ZSCAN32 mRNA (PMID 28628672)
- [INS protein co-treated with Dexamethasone co-treated with 1-Methyl-3-isobutylxanthine co-treated with Indomethacin co-treated with bisphenol F] results in decreased expression of ZXDC mRNA (PMID 28628672)
- [INS protein co-treated with Dexamethasone co-treated with 1-Methyl-3-isobutylxanthine co-treated with Indomethacin co-treated with bisphenol F] results in decreased expression of ZZEF1 mRNA (PMID 28628672)
- [INS protein co-treated with Dexamethasone co-treated with 1-Methyl-3-isobutylxanthine co-treated with Indomethacin co-treated with bisphenol F] results in increased expression of INSIG2 mRNA (PMID 28628672)
- [INS protein co-treated with Dexamethasone co-treated with 1-Methyl-3-isobutylxanthine co-treated with Indomethacin co-treated with bisphenol F] results in increased expression of INTS3 mRNA (PMID 28628672)
- [INS protein co-treated with Dexamethasone co-treated with 1-Methyl-3-isobutylxanthine co-treated with Indomethacin co-treated with bisphenol F] results in increased expression of IPO13 mRNA (PMID 28628672)
- [INS protein co-treated with Dexamethasone co-treated with 1-Methyl-3-isobutylxanthine co-treated with Indomethacin co-treated with bisphenol F] results in increased expression of IRF5 mRNA (PMID 28628672)
- [INS protein co-treated with Dexamethasone co-treated with 1-Methyl-3-isobutylxanthine co-treated with Indomethacin co-treated with bisphenol F] results in increased expression of IRF9 mRNA (PMID 28628672)
- [INS protein co-treated with Dexamethasone co-treated with 1-Methyl-3-isobutylxanthine co-treated with Indomethacin co-treated with bisphenol F] results in increased expression of ISLR mRNA (PMID 28628672)
- [INS protein co-treated with Dexamethasone co-treated with 1-Methyl-3-isobutylxanthine co-treated with Indomethacin co-treated with bisphenol F] results in increased expression of ISYNA1 mRNA (PMID 28628672)
- [INS protein co-treated with Dexamethasone co-treated with 1-Methyl-3-isobutylxanthine co-treated with Indomethacin co-treated with bisphenol F] results in increased expression of ITFG1 mRNA (PMID 28628672)
- [INS protein co-treated with Dexamethasone co-treated with 1-Methyl-3-isobutylxanthine co-treated with Indomethacin co-treated with bisphenol F] results in increased expression of JADE1 mRNA (PMID 28628672)
- [INS protein co-treated with Dexamethasone co-treated with 1-Methyl-3-isobutylxanthine co-treated with Indomethacin co-treated with bisphenol F] results in increased expression of JAZF1 mRNA (PMID 28628672)
- [INS protein co-treated with Dexamethasone co-treated with 1-Methyl-3-isobutylxanthine co-treated with Indomethacin co-treated with bisphenol F] results in increased expression of JDP2 mRNA (PMID 28628672)
- [INS protein co-treated with Dexamethasone co-treated with 1-Methyl-3-isobutylxanthine co-treated with Indomethacin co-treated with bisphenol F] results in increased expression of JMJD8 mRNA (PMID 28628672)
- [INS protein co-treated with Dexamethasone co-treated with 1-Methyl-3-isobutylxanthine co-treated with Indomethacin co-treated with bisphenol F] results in increased expression of KCTD10 mRNA (PMID 28628672)
- [INS protein co-treated with Dexamethasone co-treated with 1-Methyl-3-isobutylxanthine co-treated with Indomethacin co-treated with bisphenol F] results in increased expression of KCTD17 mRNA (PMID 28628672)
- [INS protein co-treated with Dexamethasone co-treated with 1-Methyl-3-isobutylxanthine co-treated with Indomethacin co-treated with bisphenol F] results in increased expression of KDM1A mRNA (PMID 28628672)
- [INS protein co-treated with Dexamethasone co-treated with 1-Methyl-3-isobutylxanthine co-treated with Indomethacin co-treated with bisphenol F] results in increased expression of KIAA1143 mRNA (PMID 28628672)
- [INS protein co-treated with Dexamethasone co-treated with 1-Methyl-3-isobutylxanthine co-treated with Indomethacin co-treated with bisphenol F] results in increased expression of KLF2 mRNA (PMID 28628672)
- [INS protein co-treated with Dexamethasone co-treated with 1-Methyl-3-isobutylxanthine co-treated with Indomethacin co-treated with bisphenol F] results in increased expression of KLHDC9 mRNA (PMID 28628672)
- [INS protein co-treated with Dexamethasone co-treated with 1-Methyl-3-isobutylxanthine co-treated with Indomethacin co-treated with bisphenol F] results in increased expression of KNOP1 mRNA (PMID 28628672)
- [INS protein co-treated with Dexamethasone co-treated with 1-Methyl-3-isobutylxanthine co-treated with Indomethacin co-treated with bisphenol F] results in increased expression of KPNA6 mRNA (PMID 28628672)
- [INS protein co-treated with Dexamethasone co-treated with 1-Methyl-3-isobutylxanthine co-treated with Indomethacin co-treated with bisphenol F] results in increased expression of LAMTOR5 mRNA (PMID 28628672)
- [INS protein co-treated with Dexamethasone co-treated with 1-Methyl-3-isobutylxanthine co-treated with Indomethacin co-treated with bisphenol F] results in increased expression of LBR mRNA (PMID 28628672)
- [INS protein co-treated with Dexamethasone co-treated with 1-Methyl-3-isobutylxanthine co-treated with Indomethacin co-treated with bisphenol F] results in increased expression of LEMD2 mRNA (PMID 28628672)
- [INS protein co-treated with Dexamethasone co-treated with 1-Methyl-3-isobutylxanthine co-treated with Indomethacin co-treated with bisphenol F] results in increased expression of LEPROTL1 mRNA (PMID 28628672)
- [INS protein co-treated with Dexamethasone co-treated with 1-Methyl-3-isobutylxanthine co-treated with Indomethacin co-treated with bisphenol F] results in increased expression of LFNG mRNA (PMID 28628672)
- [INS protein co-treated with Dexamethasone co-treated with 1-Methyl-3-isobutylxanthine co-treated with Indomethacin co-treated with bisphenol F] results in increased expression of LGR6 mRNA (PMID 28628672)
- [INS protein co-treated with Dexamethasone co-treated with 1-Methyl-3-isobutylxanthine co-treated with Indomethacin co-treated with bisphenol F] results in increased expression of LHFPL6 mRNA (PMID 28628672)
- [INS protein co-treated with Dexamethasone co-treated with 1-Methyl-3-isobutylxanthine co-treated with Indomethacin co-treated with bisphenol F] results in increased expression of LINC00339 mRNA (PMID 28628672)
- [INS protein co-treated with Dexamethasone co-treated with 1-Methyl-3-isobutylxanthine co-treated with Indomethacin co-treated with bisphenol F] results in increased expression of LIPC mRNA (PMID 28628672)
- [INS protein co-treated with Dexamethasone co-treated with 1-Methyl-3-isobutylxanthine co-treated with Indomethacin co-treated with bisphenol F] results in increased expression of LPCAT1 mRNA (PMID 28628672)
- [INS protein co-treated with Dexamethasone co-treated with 1-Methyl-3-isobutylxanthine co-treated with Indomethacin co-treated with bisphenol F] results in increased expression of LPCAT2 mRNA (PMID 28628672)
- [INS protein co-treated with Dexamethasone co-treated with 1-Methyl-3-isobutylxanthine co-treated with Indomethacin co-treated with bisphenol F] results in increased expression of LPGAT1 mRNA (PMID 28628672)
- [INS protein co-treated with Dexamethasone co-treated with 1-Methyl-3-isobutylxanthine co-treated with Indomethacin co-treated with bisphenol F] results in increased expression of LRP10 mRNA (PMID 28628672)
- [INS protein co-treated with Dexamethasone co-treated with 1-Methyl-3-isobutylxanthine co-treated with Indomethacin co-treated with bisphenol F] results in increased expression of LRRN3 mRNA (PMID 28628672)
- [INS protein co-treated with Dexamethasone co-treated with 1-Methyl-3-isobutylxanthine co-treated with Indomethacin co-treated with bisphenol F] results in increased expression of LRSAM1 mRNA (PMID 28628672)
- [INS protein co-treated with Dexamethasone co-treated with 1-Methyl-3-isobutylxanthine co-treated with Indomethacin co-treated with bisphenol F] results in increased expression of LSM14A mRNA (PMID 28628672)
- [INS protein co-treated with Dexamethasone co-treated with 1-Methyl-3-isobutylxanthine co-treated with Indomethacin co-treated with bisphenol F] results in increased expression of LSM5 mRNA (PMID 28628672)
- [INS protein co-treated with Dexamethasone co-treated with 1-Methyl-3-isobutylxanthine co-treated with Indomethacin co-treated with bisphenol F] results in increased expression of LTBP3 mRNA (PMID 28628672)
- [INS protein co-treated with Dexamethasone co-treated with 1-Methyl-3-isobutylxanthine co-treated with Indomethacin co-treated with bisphenol F] results in increased expression of LUM mRNA (PMID 28628672)
- [INS protein co-treated with Dexamethasone co-treated with 1-Methyl-3-isobutylxanthine co-treated with Indomethacin co-treated with bisphenol F] results in increased expression of LYSMD1 mRNA (PMID 28628672)
- [INS protein co-treated with Dexamethasone co-treated with 1-Methyl-3-isobutylxanthine co-treated with Indomethacin co-treated with bisphenol F] results in increased expression of LZIC mRNA (PMID 28628672)
- [INS protein co-treated with Dexamethasone co-treated with 1-Methyl-3-isobutylxanthine co-treated with Indomethacin co-treated with bisphenol F] results in increased expression of LZTS2 mRNA (PMID 28628672)
- [INS protein co-treated with Dexamethasone co-treated with 1-Methyl-3-isobutylxanthine co-treated with Indomethacin co-treated with bisphenol F] results in increased expression of MAGT1 mRNA (PMID 28628672)
- [INS protein co-treated with Dexamethasone co-treated with 1-Methyl-3-isobutylxanthine co-treated with Indomethacin co-treated with bisphenol F] results in increased expression of MAMDC2 mRNA (PMID 28628672)
- [INS protein co-treated with Dexamethasone co-treated with 1-Methyl-3-isobutylxanthine co-treated with Indomethacin co-treated with bisphenol F] results in increased expression of MAN2A2 mRNA (PMID 28628672)
- [INS protein co-treated with Dexamethasone co-treated with 1-Methyl-3-isobutylxanthine co-treated with Indomethacin co-treated with bisphenol F] results in increased expression of MAN2B2 mRNA (PMID 28628672)
- [INS protein co-treated with Dexamethasone co-treated with 1-Methyl-3-isobutylxanthine co-treated with Indomethacin co-treated with bisphenol F] results in increased expression of MANBA mRNA (PMID 28628672)
- [INS protein co-treated with Dexamethasone co-treated with 1-Methyl-3-isobutylxanthine co-treated with Indomethacin co-treated with bisphenol F] results in increased expression of MAOB mRNA (PMID 28628672)
- [INS protein co-treated with Dexamethasone co-treated with 1-Methyl-3-isobutylxanthine co-treated with Indomethacin co-treated with bisphenol F] results in increased expression of MAPK7 mRNA (PMID 28628672)
- [INS protein co-treated with Dexamethasone co-treated with 1-Methyl-3-isobutylxanthine co-treated with Indomethacin co-treated with bisphenol F] results in increased expression of MAPKAPK2 mRNA (PMID 28628672)
- [INS protein co-treated with Dexamethasone co-treated with 1-Methyl-3-isobutylxanthine co-treated with Indomethacin co-treated with bisphenol F] results in increased expression of MARCHF2 mRNA (PMID 28628672)
- [INS protein co-treated with Dexamethasone co-treated with 1-Methyl-3-isobutylxanthine co-treated with Indomethacin co-treated with bisphenol F] results in increased expression of MARCHF6 mRNA (PMID 28628672)
- [INS protein co-treated with Dexamethasone co-treated with 1-Methyl-3-isobutylxanthine co-treated with Indomethacin co-treated with bisphenol F] results in increased expression of MARCKSL1 mRNA (PMID 28628672)
- [INS protein co-treated with Dexamethasone co-treated with 1-Methyl-3-isobutylxanthine co-treated with Indomethacin co-treated with bisphenol F] results in increased expression of MBD2 mRNA (PMID 28628672)
- [INS protein co-treated with Dexamethasone co-treated with 1-Methyl-3-isobutylxanthine co-treated with Indomethacin co-treated with bisphenol F] results in increased expression of MBOAT7 mRNA (PMID 28628672)
- [INS protein co-treated with Dexamethasone co-treated with 1-Methyl-3-isobutylxanthine co-treated with Indomethacin co-treated with bisphenol F] results in increased expression of MBTPS1 mRNA (PMID 28628672)
- [INS protein co-treated with Dexamethasone co-treated with 1-Methyl-3-isobutylxanthine co-treated with Indomethacin co-treated with bisphenol F] results in increased expression of MCRS1 mRNA (PMID 28628672)
- [INS protein co-treated with Dexamethasone co-treated with 1-Methyl-3-isobutylxanthine co-treated with Indomethacin co-treated with bisphenol F] results in increased expression of MEA1 mRNA (PMID 28628672)
- [INS protein co-treated with Dexamethasone co-treated with 1-Methyl-3-isobutylxanthine co-treated with Indomethacin co-treated with bisphenol F] results in increased expression of MED18 mRNA (PMID 28628672)
- [INS protein co-treated with Dexamethasone co-treated with 1-Methyl-3-isobutylxanthine co-treated with Indomethacin co-treated with bisphenol F] results in increased expression of MED20 mRNA (PMID 28628672)
- [INS protein co-treated with Dexamethasone co-treated with 1-Methyl-3-isobutylxanthine co-treated with Indomethacin co-treated with bisphenol F] results in increased expression of MED4 mRNA (PMID 28628672)
- [INS protein co-treated with Dexamethasone co-treated with 1-Methyl-3-isobutylxanthine co-treated with Indomethacin co-treated with bisphenol F] results in increased expression of MED7 mRNA (PMID 28628672)
- [INS protein co-treated with Dexamethasone co-treated with 1-Methyl-3-isobutylxanthine co-treated with Indomethacin co-treated with bisphenol F] results in increased expression of MEIS1 mRNA (PMID 28628672)
- [INS protein co-treated with Dexamethasone co-treated with 1-Methyl-3-isobutylxanthine co-treated with Indomethacin co-treated with bisphenol F] results in increased expression of MFAP4 mRNA (PMID 28628672)
- [INS protein co-treated with Dexamethasone co-treated with 1-Methyl-3-isobutylxanthine co-treated with Indomethacin co-treated with bisphenol F] results in increased expression of MFGE8 mRNA (PMID 28628672)
- [INS protein co-treated with Dexamethasone co-treated with 1-Methyl-3-isobutylxanthine co-treated with Indomethacin co-treated with bisphenol F] results in increased expression of MGAT1 mRNA (PMID 28628672)
- [INS protein co-treated with Dexamethasone co-treated with 1-Methyl-3-isobutylxanthine co-treated with Indomethacin co-treated with bisphenol F] results in increased expression of MGAT2 mRNA (PMID 28628672)
- [INS protein co-treated with Dexamethasone co-treated with 1-Methyl-3-isobutylxanthine co-treated with Indomethacin co-treated with bisphenol F] results in increased expression of MIEN1 mRNA (PMID 28628672)
- [INS protein co-treated with Dexamethasone co-treated with 1-Methyl-3-isobutylxanthine co-treated with Indomethacin co-treated with bisphenol F] results in increased expression of MIX23 mRNA (PMID 28628672)
- [INS protein co-treated with Dexamethasone co-treated with 1-Methyl-3-isobutylxanthine co-treated with Indomethacin co-treated with bisphenol F] results in increased expression of MLEC mRNA (PMID 28628672)
- [INS protein co-treated with Dexamethasone co-treated with 1-Methyl-3-isobutylxanthine co-treated with Indomethacin co-treated with bisphenol F] results in increased expression of MLF2 mRNA (PMID 28628672)
- [INS protein co-treated with Dexamethasone co-treated with 1-Methyl-3-isobutylxanthine co-treated with Indomethacin co-treated with bisphenol F] results in increased expression of MMGT1 mRNA (PMID 28628672)
- [INS protein co-treated with Dexamethasone co-treated with 1-Methyl-3-isobutylxanthine co-treated with Indomethacin co-treated with bisphenol F] results in increased expression of MMP11 mRNA (PMID 28628672)
- [INS protein co-treated with Dexamethasone co-treated with 1-Methyl-3-isobutylxanthine co-treated with Indomethacin co-treated with bisphenol F] results in increased expression of MOB3A mRNA (PMID 28628672)
- [INS protein co-treated with Dexamethasone co-treated with 1-Methyl-3-isobutylxanthine co-treated with Indomethacin co-treated with bisphenol F] results in increased expression of MORN1 mRNA (PMID 28628672)
- [INS protein co-treated with Dexamethasone co-treated with 1-Methyl-3-isobutylxanthine co-treated with Indomethacin co-treated with bisphenol F] results in increased expression of MPIG6B mRNA (PMID 28628672)
- [INS protein co-treated with Dexamethasone co-treated with 1-Methyl-3-isobutylxanthine co-treated with Indomethacin co-treated with bisphenol F] results in increased expression of MPZL1 mRNA (PMID 28628672)
- [INS protein co-treated with Dexamethasone co-treated with 1-Methyl-3-isobutylxanthine co-treated with Indomethacin co-treated with bisphenol F] results in increased expression of MROH1 mRNA (PMID 28628672)
- [INS protein co-treated with Dexamethasone co-treated with 1-Methyl-3-isobutylxanthine co-treated with Indomethacin co-treated with bisphenol F] results in increased expression of MRPL19 mRNA (PMID 28628672)
- [INS protein co-treated with Dexamethasone co-treated with 1-Methyl-3-isobutylxanthine co-treated with Indomethacin co-treated with bisphenol F] results in increased expression of MRPL22 mRNA (PMID 28628672)
- [INS protein co-treated with Dexamethasone co-treated with 1-Methyl-3-isobutylxanthine co-treated with Indomethacin co-treated with bisphenol F] results in increased expression of MRPL33 mRNA (PMID 28628672)
- [INS protein co-treated with Dexamethasone co-treated with 1-Methyl-3-isobutylxanthine co-treated with Indomethacin co-treated with bisphenol F] results in increased expression of MRPL48 mRNA (PMID 28628672)
- [INS protein co-treated with Dexamethasone co-treated with 1-Methyl-3-isobutylxanthine co-treated with Indomethacin co-treated with bisphenol F] results in increased expression of MRPL51 mRNA (PMID 28628672)
- [INS protein co-treated with Dexamethasone co-treated with 1-Methyl-3-isobutylxanthine co-treated with Indomethacin co-treated with bisphenol F] results in increased expression of MRPS14 mRNA (PMID 28628672)
- [INS protein co-treated with Dexamethasone co-treated with 1-Methyl-3-isobutylxanthine co-treated with Indomethacin co-treated with bisphenol F] results in increased expression of MRPS17 mRNA (PMID 28628672)
- [INS protein co-treated with Dexamethasone co-treated with 1-Methyl-3-isobutylxanthine co-treated with Indomethacin co-treated with bisphenol F] results in increased expression of MRPS18B mRNA (PMID 28628672)
- [INS protein co-treated with Dexamethasone co-treated with 1-Methyl-3-isobutylxanthine co-treated with Indomethacin co-treated with bisphenol F] results in increased expression of MRPS22 mRNA (PMID 28628672)
- [INS protein co-treated with Dexamethasone co-treated with 1-Methyl-3-isobutylxanthine co-treated with Indomethacin co-treated with bisphenol F] results in increased expression of MRPS28 mRNA (PMID 28628672)
- [INS protein co-treated with Dexamethasone co-treated with 1-Methyl-3-isobutylxanthine co-treated with Indomethacin co-treated with bisphenol F] results in increased expression of MSANTD4 mRNA (PMID 28628672)
- [INS protein co-treated with Dexamethasone co-treated with 1-Methyl-3-isobutylxanthine co-treated with Indomethacin co-treated with bisphenol F] results in increased expression of MSRB2 mRNA (PMID 28628672)
- [INS protein co-treated with Dexamethasone co-treated with 1-Methyl-3-isobutylxanthine co-treated with Indomethacin co-treated with bisphenol F] results in increased expression of MTA2 mRNA (PMID 28628672)
- [INS protein co-treated with Dexamethasone co-treated with 1-Methyl-3-isobutylxanthine co-treated with Indomethacin co-treated with bisphenol F] results in increased expression of MTARC2 mRNA (PMID 28628672)
- [INS protein co-treated with Dexamethasone co-treated with 1-Methyl-3-isobutylxanthine co-treated with Indomethacin co-treated with bisphenol F] results in increased expression of MTMR12 mRNA (PMID 28628672)
- [INS protein co-treated with Dexamethasone co-treated with 1-Methyl-3-isobutylxanthine co-treated with Indomethacin co-treated with bisphenol F] results in increased expression of MTREX mRNA (PMID 28628672)
